Possible Homo sapiens genes, matched automatically to the figure's text: GRB2, SRC, DOCK2, ELMO1, TIAM1, PAK1, ITK, RHOA, CRK

Caption: The gene network on chemokine signaling pathway by KEGG analysis of module-related DEGs. The asterisk indicates the significant DEGs involved in this pathway.
Paper: An Integrated Regulatory Network Based on Comprehensive Analysis of mRNA Expression, Gene Methylation and Expression of Long Non-coding RNAs (lncRNAs) in Myelodysplastic Syndromes. Xiaoli Zhao, et al. Front Oncol. 2019;9:200. PMC6450213, Figure 5
Pathway figure: Gene network on chemokine signaling pathway by KEGG analysis of module-related DEGs
